BOC: pathway-derived functional interactions
Reactome functional interaction network. Organism: Homo sapiens.

BOC is acted on by [catalysis] MAP2K6.
BOC is functionally linked, without direction, to [same complex, same reaction, shared input] CDON, SHH.
BOC is functionally linked, without direction, to [same complex, same reaction] PTCH1.
BOC is functionally linked, without direction, to [same complex, shared input] ABL1, BNIP2, CDC42, CDH15, CDH2, CTNNA1, CTNNA2, CTNNB1, MAPK11, MAPK12, MAPK14, NEO1, NTN3, SPAG9.
BOC is functionally linked, without direction, to [same reaction] ARRB1, ARRB2, GAS1, GAS8, KIF3A, SMO.